Pathway: phosphatidylethanolamine biosynthesis
Organism: Ehrlichia ruminantium (strain Welgevonden)

Class: Phospholipid metabolism

Sub-pathway: phosphatidylethanolamine from CDP-diacylglycerol
Step 2 of 2: Phosphatidylserine decarboxylase proenzyme, gene psd (Erum3170), UniProt Q5HBL4, EC 4.1.1.65
  a 1,2-diacyl-sn-glycero-3-phospho-L-serine + H(+) = a 1,2-diacyl-sn-glycero-3-phosphoethanolamine + CO2 [RHEA:20828]
  Cofactors: pyruvate
  Location: Cell membrane; Peripheral membrane protein
  Function: Catalyzes the formation of phosphatidylethanolamine (PtdEtn) from phosphatidylserine (PtdSer).
  Evidence for the pathway: by sequence model
